ABCC6
Type: protein
Organism: Homo sapiens
Identifier: O95255
Protein name: ATP-binding cassette sub-family C member 6

Curated causal relations that act on it:
PLAG1 (Zinc finger protein PLAG1) increases the expression of ABCC6 by transcriptional regulation (indirect).
  Evidence (PMID 18850323; Homo sapiens, HEK-293 cell, Hep-G2 cell): We identified ABCC6 as a target gene for transcriptional induction by PLAG1 and PLAGL1, transcription factors from the PLAG family of cell cycle progression-related DNA-binding proteins. Both these factors are shown to bind to the same single consensus-binding element in the ABCC6 proximal promoter in cell lines of hepatic and renal origin by reporter gene assay, electrophoretic mobility shift assay and chromatin immunoprecipitation. PLAG-mediated ABCC6 transactivation may play an important role in determining the level of tissue-specific expression of this gene. The described mechanism can also find potential application in therapeutic interventions in forms of PXE related to impaired ABCC6 expression.

PLAGL1 (Zinc finger protein PLAGL1) increases the expression of ABCC6 by transcriptional regulation (indirect).
  Evidence (PMID 18850323; Homo sapiens, HEK-293 cell, Hep-G2 cell): We identified ABCC6 as a target gene for transcriptional induction by PLAG1 and PLAGL1, transcription factors from the PLAG family of cell cycle progression-related DNA-binding proteins. Both these factors are shown to bind to the same single consensus-binding element in the ABCC6 proximal promoter in cell lines of hepatic and renal origin by reporter gene assay, electrophoretic mobility shift assay and chromatin immunoprecipitation. PLAG-mediated ABCC6 transactivation may play an important role in determining the level of tissue-specific expression of this gene. The described mechanism can also find potential application in therapeutic interventions in forms of PXE related to impaired ABCC6 expression.

SOX2 (Transcription factor SOX-2) increases the expression of ABCC6 by transcriptional regulation (indirect).
  Evidence (PMID 21531766; Homo sapiens): ID4-mediated SOX2 induction enhanced ABCC3 and ABCC6 expression through direct transcriptional regulation, indicating that ID4 regulates the chemoresistance of iGSCs by promoting SOX2-mediated induction of ABC transporters.